Reaction: a (9Z)-octadec-9-en-12-ynoyl-containing glycerolipid + 2 FERRICYTOCHROME-B5 + 2 H2O = 2 FERROCYTOCHROME-B5 + O2 + Linoleoyl-[glycerolipid]
Not balanced or not checked.
Compounds:
- a (9Z)-octadec-9-en-12-ynoyl-containing glycerolipid (MNXM146708; chebi:88260), C18H29O*, charge 0, SMILES [*]C(=O)CCCCCCC/C=C\CC#CCCCCC
- FERRICYTOCHROME-B5 (MNXM726595; seedM:cpd27029), C34H30FeN4O4*, charge -1, SMILES [*][Fe-]123N4C5=CC6=C(C=C)C(C)=C(C=C7C(C)=C(CCC(=O)[O-])C(=[N+]71)[CH+]C1=C(CCC(=O)[O-])C(C)=C(C=C4C(C=C)=C5C)N12)N63
- H2O (WATER; mnx:WATER), H2O, charge 0, SMILES [H]O[H]
- FERROCYTOCHROME-B5 (MNXM726613; seedM:cpd27031), C34H30FeN4O4*, charge -2, SMILES [*][Fe-2]123N4C5=CC6=C(C=C)C(C)=C(C=C7C(C)=C(CCC(=O)[O-])C(=[N+]71)[CH+]C1=C(CCC(=O)[O-])C(C)=C(C=C4C(C=C)=C5C)N12)N63
- O2 (MNXM735438; chebi:15379), O2, charge 0, SMILES O=O
- Linoleoyl-[glycerolipid] (MNXM8846; keggC:C21529), C18H31O*, charge 0, SMILES [*]C(=O)CCCCCCC/C=C\C/C=C\CCCCC

The same reaction in each source database:
- ModelSEED: O2 + 2 H+ + 2 FERROCYTOCHROME-B5 + Linoleoyl-groups = 2 H2O + 2 FERRICYTOCHROME-B5 + Glycerolipid-crepenynate

Names: acyl-lipid Delta(12)-acetylenase
EC numbers: 1.14.19.39 (acyl-lipid Delta(12)-acetylenase)
Source identifiers: ModelSEED rxn46699
MetaNetX MNXR187021
